Ondansetron
Homo sapiens, Comparative Toxicogenomics Database, MeSH D017294

Ondansetron results in increased expression of protein modified form:
- CASP3 (PMID 34654991)

Interactions in context:
- CYP1A2 protein affects the metabolism of Ondansetron (PMID 15286053)
- CYP2D6 protein affects the metabolism of Ondansetron (PMID 15286053)
- CYP2D6 protein results in increased metabolism of Ondansetron (PMID 12464242)
- CYP3A4 protein affects the metabolism of Ondansetron (PMID 15286053)
- Ondansetron affects the reaction [Vortioxetine binds to and affects the activity of HTR3A protein] (PMID 21486038)
- Ondansetron binds to and results in decreased activity of HTR3A protein (PMID 11919526)
- Ondansetron inhibits the reaction [SLC22A2 protein polymorphism results in increased uptake of 4-(4-dimethylaminostyryl)-1-methylpyridinium] (PMID 21599003)
- Ondansetron inhibits the reaction [SLC22A2 protein results in increased uptake of 4-(4-dimethylaminostyryl)-1-methylpyridinium] (PMID 21599003)
- Ondansetron inhibits the reaction [SLC22A2 protein results in increased uptake of Metformin] (PMID 24001450)
- Ondansetron inhibits the reaction [SLC47A1 protein results in increased uptake of 4-(4-dimethylaminostyryl)-1-methylpyridinium] (PMID 21599003)
- Ondansetron inhibits the reaction [SLC47A1 protein results in increased uptake of Metformin] (PMID 24001450)
- Ondansetron inhibits the reaction [SLC47A2 protein results in increased uptake of 4-(4-dimethylaminostyryl)-1-methylpyridinium] (PMID 21599003)
- Ondansetron inhibits the reaction [SLC47A2 protein results in increased uptake of Metformin] (PMID 24001450)

Effects on cell and tissue processes:
- Ondansetron results in increased apoptotic nuclear changes, in Melanocytes, Cell Line, Tumor (PMID 34654991)
- Ondansetron affects cytoplasmic microtubule organization, in Melanocytes, Cell Line, Tumor (PMID 34654991)
- Ondansetron affects the reaction [Estramustine affects monoatomic ion transport], in Neuroglia, Cell Line (PMID 12200602)
- Ondansetron promotes the reaction [Paclitaxel results in increased negative regulation of cell population proliferation], in Melanocytes, Cell Line, Tumor (PMID 34654991)
- Ondansetron results in increased negative regulation of cell population proliferation, in Melanocytes, Cell Line, Tumor (PMID 34654991)
- Ondansetron results in increased negative regulation of delayed rectifier potassium channel activity, in Heart (PMID 30149139)
- Ondansetron promotes the reaction [Paclitaxel results in increased negative regulation of mitochondrial membrane potential], in Melanocytes, Cell Line, Tumor (PMID 34654991)
- [Ondansetron results in increased regulation of cellular response to drug] which results in increased positive regulation of cytosolic calcium ion concentration, in Melanocytes, Cell Line, Tumor (PMID 34654991)
- [Paclitaxel co-treated with Ondansetron] results in increased positive regulation of ERK1 and ERK2 cascade, in Melanocytes, Cell Line, Tumor (PMID 34654991)
- Ondansetron results in increased regulation of blood pressure, in Blood Vessels (PMID 18675744)
- Ondansetron inhibits the reaction [Estramustine results in increased regulation of cell size], in Neuroglia, Cell Line (PMID 12200602)
- Ondansetron results in increased regulation of cellular response to drug, in Melanocytes, Cell Line, Tumor (PMID 34654991)
